Gluconeogenesis in Oryza sativa subsp. japonica (Rice)

Class: Carbohydrate biosynthesis

Member: Triosephosphate isomerase, cytosolic, gene TPI (Os01g0147900), UniProt P48494, EC 5.3.1.1
  D-glyceraldehyde 3-phosphate = dihydroxyacetone phosphate [RHEA:18585]
  Location: Cytoplasm
